Caption: Simplified diagram of the main metabolic pathways involved in DNA damage/repair. Nucleotide pool: nucleotide precursor ribose-5-phosphate (R5P) is generated from the pentose-phosphate pathway (PPP). Purines and pyrimidines precursors, inosine monophosphate (IMP), and uridine monophosphate (UMP), respectively are synthesized from glutamine, and aspartate and carbamoyl phosphate, respectively. Redox homeostasis: nicotinamide adenine dinucleotide phosphate (NADPH) is generated from the PPP and the serine synthesis pathway. Glutathione (GSH) is generated from cysteine and glutamate. Chromatin remodeling: methyl-group donors (CH3) are generated from the S-adenosyl methionine (SAM) pathway and acetyl-group donors (acetyl coenzyme A) are generated from the citrate cycle or from acetate. GLUT-1, glucose transporter 1; SCL1A5, alanine, serine, cysteine-preferring transporter 2 (ASCT2); G6P, glucose 6-phosphate; GA3P, glyceraldehyde 3-phosphate; SAH, S-adenosyl homocysteine; xCT, cystine-glutamate antiporter; MCT, monocarboxylate transporter family.
Paper: DNA Damage, Repair, and Cancer Metabolism. Marc-Olivier Turgeon, et al. Front Oncol. 2018;8:15. PMC5807667, F2
Pathway figure: Metabolic pathways involved in DNA damage and repair
